Eif2a (MGI:MGI:1098684)
Organism: Mus musculus
Type: Gene Ontology causal activity model

Annotated activities:
- Eif2a acts causally upstream of or within translation [PMID 7519779]
- Eif2a acts causally upstream of or within positive regulation of signal transduction [PMID 18852460]
- Eif2a acts causally upstream of or within protein phosphorylation (occurs in pancreas) [PMID 16705175]
- Eif2a acts causally upstream of or within SREBP signaling pathway [PMID 18852460]